A lipid-related gene of Danio rerio (LIPID MAPS Proteome Database).

KEGG pathways: Arachidonic acid metabolism; Metabolic pathways
Reactome pathways: Arachidonic acid metabolism; Attenuation phase; Cellular response to heat stress; Cellular responses to stress; HSF1 activation; HSF1-dependent transactivation; Metabolism; Metabolism of lipids and lipoproteins; Synthesis of Prostaglandins (PG) and Thromboxanes (TX)
Domains: CS domain; HSP20-like chaperone

Together, these records describe ptges3a, prostaglandin E synthase 3a (cytosolic) (Danio rerio).